Curated chemical-gene interactions, Comparative Toxicogenomics Database
Organism: Oryctolagus cuniculus

The compound results in increased expression of mRNA:
- ACE, AGTR1, AGTR2 (PMID 18093424)
- GJA1, GJA5, KCNA4 (PMID 21545815)

The compound results in increased expression of protein:
- AGT (PMID 18093424)
- GJA1 (PMID 21545815)

The compound results in decreased expression of mRNA:
- CACNA1C, CACNA1D (PMID 21545815)

The compound results in decreased expression of protein:
- CACNA1C, GJA5 (PMID 21545815)

Interactions in context:
- benazepril inhibits the reaction [the compound results in decreased expression of CACNA1C mRNA] (PMID 21545815)
- benazepril inhibits the reaction [the compound results in decreased expression of CACNA1C protein] (PMID 21545815)
- Irbesartan inhibits the reaction [the compound results in decreased expression of CACNA1C mRNA] (PMID 21545815)
- Irbesartan inhibits the reaction [the compound results in decreased expression of CACNA1C protein] (PMID 21545815)
- benazepril inhibits the reaction [the compound results in decreased expression of CACNA1D mRNA] (PMID 21545815)
- Irbesartan inhibits the reaction [the compound results in decreased expression of CACNA1D mRNA] (PMID 21545815)
- benazepril promotes the reaction [the compound results in increased expression of GJA1 mRNA] (PMID 21545815)
- benazepril promotes the reaction [the compound results in increased expression of GJA1 protein] (PMID 21545815)
- Irbesartan promotes the reaction [the compound results in increased expression of GJA1 mRNA] (PMID 21545815)
- Irbesartan promotes the reaction [the compound results in increased expression of GJA1 protein] (PMID 21545815)
- benazepril inhibits the reaction [the compound results in decreased expression of GJA5 protein] (PMID 21545815)
- Irbesartan inhibits the reaction [the compound results in decreased expression of GJA5 protein] (PMID 21545815)
- [the compound co-treated with benazepril] results in increased expression of GJA5 mRNA (PMID 21545815)
- [the compound co-treated with Irbesartan] results in increased expression of GJA5 mRNA (PMID 21545815)
- benazepril promotes the reaction [the compound results in increased expression of KCNA4 mRNA] (PMID 21545815)
- Irbesartan promotes the reaction [the compound results in increased expression of KCNA4 mRNA] (PMID 21545815)
- [the compound co-treated with benazepril] results in increased expression of KCND2 mRNA (PMID 21545815)
- [the compound co-treated with benazepril] results in increased expression of KCND2 protein (PMID 21545815)
- [the compound co-treated with Irbesartan] results in increased expression of KCND2 mRNA (PMID 21545815)
- [the compound co-treated with Irbesartan] results in increased expression of KCND2 protein (PMID 21545815)
- [the compound co-treated with benazepril] results in increased expression of KCND3 mRNA (PMID 21545815)
- [the compound co-treated with Irbesartan] results in increased expression of KCND3 mRNA (PMID 21545815)

Compound: Thyroxine (MeSH D013974)
